Pathway figure: Combined transcriptome and metabolome analysis revealed pathways involved in improved salt tolerance of Gossypium hirsutum L. seedlings in response to exogenous melatonin application
Paper: Combined transcriptome and metabolome analysis revealed pathways involved in improved salt tolerance of Gossypium hirsutum L. seedlings in response to exogenous melatonin application. Wei Ren, et al. BMC Plant Biol. 2022;22:552. PMC9710056, F8

Caption: Schematic diagram showing melatonin application effects on salt stressed upland cotton seedlings. Exogenous melatonin application improved plant biomass and growth while reducing the mortality rate. The mechanisms that helped cotton seedlings to cope with salt stress include increased photosynthesis, ROS scavenging, Na+/K+ homeostasis, flavonoid, glutathione, and linoleic acid accumulation. Large-scale transcriptomic changes in the plant hormone signal transduction pathway were observed
